iEKO11_1354: Pyruvate Metabolism
Organism: Escherichia coli KO11FL
11 reactions and 38 genes.

- Acetate + ATP <=> Acetyl phosphate + ADP in the cytosol. Acetate kinase (EC 2.7.2.15, 2.7.2.1), encoded by EKO11_0602 or EKO11_1469 or EKO11_1921.
- Acetyl-CoA + Phosphate <=> Acetyl phosphate + Coenzyme A in the cytosol. Phosphotransacetylase (EC 2.3.1.8), encoded by EKO11_1468 or EKO11_1280.
- Acetate + ATP + Coenzyme A => Acetyl-CoA + AMP + Diphosphate in the cytosol. Acetyl-CoA synthetase (EC 6.2.1.1), encoded by EKO11_4251.
- Acetaldehyde + Coenzyme A + Nicotinamide adenine dinucleotide <=> Acetyl-CoA + H+ + Nicotinamide adenine dinucleotide - reduced in the cytosol. Acetaldehyde dehydrogenase (acetylating) (EC 1.2.1.10), encoded by EKO11_3491 or EKO11_2613.
- Coenzyme A + 2 Flavodoxin semi oxidized + Pyruvate <=> Acetyl-CoA + CO2 + 2 Flavodoxin reduced + H+ in the cytosol. Pyruvate synthase, encoded by (EKO11_3193 and EKO11_2436) or (EKO11_0836 and EKO11_2436).
- Ethanol + Nicotinamide adenine dinucleotide <=> Acetaldehyde + H+ + Nicotinamide adenine dinucleotide - reduced in the cytosol. Alcohol dehydrogenase (ethanol) (EC 1.1.1.71, 1.1.1.1), encoded by EKO11_2342 or EKO11_2613 or EKO11_3486.
- D-Lactate + Nicotinamide adenine dinucleotide <=> H+ + Nicotinamide adenine dinucleotide - reduced + Pyruvate in the cytosol. D-lactate dehydrogenase (EC 1.1.1.28), encoded by EKO11_1621 or EKO11_2433.
- Coenzyme A + Pyruvate => Acetyl-CoA + Formate in the cytosol. Pyruvate formate lyase (EC 2.3.1.54), encoded by (EKO11_2935 and EKO11_2934) or (EKO11_2935 and EKO11_0603) or (EKO11_4361 and EKO11_4360) or ((EKO11_2935 and EKO11_2934) and EKO11_1154).
- Formate + H+ => CO2 + Hydrogen in the cytosol. Formate-hydrogen lyase, encoded by (EKO11_4240 and (EKO11_1253 and EKO11_1252 and EKO11_1251 and EKO11_1250 and EKO11_1249 and EKO11_1248 and EKO11_1247 and EKO11_1246 and hyfI and EKO11_1244)) or (EKO11_4240 and (EKO11_1055 and EKO11_1054 and EKO11_1247 and EKO11_1052 and EKO11_1051 and EKO11_1050)). Closed in the default model.
- Coenzyme A + Flavodoxin (oxidized) - obsolete + H+ + Pyruvate => Acetyl-CoA + CO2 + Flavodoxin (reduced) - obsolete in the cytosol. Pyruvate flavodoxin oxidoreductase (EC 1.2.7.-, 1.2.7.1), encoded by (EKO11_3193 and EKO11_2436) or (EKO11_0836 and EKO11_2436).
- H+ + Oxaloacetate => CO2 + Pyruvate in the cytosol. Oxaloacetate decarboxylase (EC 4.1.1.3, 1.1.1.38, 1.1.1.40), encoded by EKO11_1920.